Pathway: UMP biosynthesis via salvage pathway
Organism: Burkholderia ambifaria (strain ATCC BAA-244 / DSM 16087 / CCUG 44356 / LMG 19182 / AMMD) (Burkholderia cepacia (strain AMMD))

Class: Pyrimidine metabolism

Sub-pathway: UMP from uracil
Step 1 of 1: Uracil phosphoribosyltransferase, gene upp (Bamb_2331), UniProt Q0BD86, EC 2.4.2.9
  UMP + diphosphate = 5-phospho-alpha-D-ribose 1-diphosphate + uracil [RHEA:13017]
  Cofactors: Mg(2+)
  Regulation: Allosterically activated by GTP.
  Function: Catalyzes the conversion of uracil and 5-phospho-alpha-D-ribose 1-diphosphate (PRPP) to UMP and diphosphate.
  Evidence for the pathway: by sequence model
